pyranine
organism not stated, Comparative Toxicogenomics Database, MeSH C005047

Interactions in context:
- SLCO1B1 protein affects the transport of pyranine (PMID 32473861)
- SLCO1B3 protein affects the transport of pyranine (PMID 32473861)
- SLCO2B1 protein affects the transport of pyranine (PMID 32473861)
